EC 2.3.2.27: RING-type E3 ubiquitin transferase (BRENDA) (part 3 of 5)
Reaction: S-ubiquitinyl-[E2 ubiquitin-conjugating enzyme]-L-cysteine + [acceptor protein]-L-lysine = [E2 ubiquitin-conjugating enzyme]-L-cysteine + N6-ubiquitinyl-[acceptor protein]-L-lysine

Protein in Arabidopsis thaliana: PUB17 (Q9C7R6) (isoform PUB17) [Yang 2006]; PUB54 (Q9LQ92) (isoform PUB54) [Wiborg 2008]; CUL4 (Q8LGH4) (isoform CUL4) [Lee 2008]; RMA1 (O64425), RMA2 (P93030), RMA3 (Q8GUK7) (RMA1 (O64425): isoform RMA1; RMA2 (P93030): isoform RMA2; RMA3 (Q8GUK7): isoform RMA3) [Son 2009]; SIS3 (Q8GYT9) [Huang 2013]; KEG (Q9FY48) [Liu 2013, Pauwels 2015]; SPL2 (Q9SYH3) [Gao 2015]; studied in [Peng 2013, Cho 2011, Yang 2016, Xu 2014, Baek 2019]; ATL63 (Q9LUZ9) [Tian 2015]; XBAT32 (Q6NLQ8) [Prasad 2010]; AIRP1 (Q93ZF6) [Ryu 2010]; RHA2B (Q9ZU51) [Li 2011]; RGLG2 (Q9LY87) [Cheng 2012]; LOG2 (Q9S752) [Kim 2013]; ATL80 (Q9LM69) [Suh 2015]; ecotype Col-0 [Ramadan 2015]; ecotype Columbia-0 [Shin 2013, Jang 2015]; ecotypes Col-0 and Ws [Zhang 2015]; A0A178UZG1 (isoform EMR) [Park 2018]; BB (Q8L649) [Jimenez-Lopez 2018]
Natural substrates and products in Arabidopsis thaliana: S-ubiquitinyl-[E2 ubiquitin-conjugating enzyme]-L-cysteine + [acceptor protein]-L-lysine -> [E2 ubiquitin-conjugating enzyme]-L-cysteine + N6-ubiquitinyl-[acceptor protein]-L-lysine [Suh 2015, Ramadan 2015, Yang 2016]; S-ubiquitinyl-[E2 ubiquitin-conjugating enzyme]-L-cysteine + [SDIRIP1 protein]-L-lysine -> [E2 ubiquitin-conjugating enzyme]-L-cysteine + N6-ubiquitinyl-[SDIRIP1 protein]-L-lysine [Zhang 2015]
Substrates and products in Arabidopsis thaliana: isoform ACRE276 is an E3 ubiquitin ligase requiring an intact U-box domain [Yang 2006]; [ACRE276-RING domain-E3-ubiquitin-carrier protein HubC5B]-S-ubiquitinyl-L-cysteine + [acceptor protein]-L-lysine -> [ACRE276-RING domain-E3-ubiquitin-carrier protein]-L-cysteine + [acceptor protein]-N6-ubiquitinyl-L-lysine (enzyme displays ubiquitination activity in the presence of yeast E1 and human E2 HubC5B) [Yang 2006]; [PUB54-RING domain-ubiquitin-carrier protein Ubc13]-S-ubiquitinyl-L-cysteine + [acceptor protein]-L-lysine -> [PUB54-RING domain-ubiquitin-carrier protein Ubc13]-L-cysteine + [acceptor protein]-N6-ubiquitinyl-L-lysine (ubiquitination activity is seen with both family-4/5 UBC enzymes, encoded by At2g16740 and At5g53300 and both family-13 UBC enzymes, encoded by At1g78870 and At16890) [Wiborg 2008]; [PUB54-RING domain-ubiquitin-carrier protein Ubc4/5]-S-ubiquitinyl-L-cysteine + [acceptor protein]-L-lysine -> [PUB54-RING domain-ubiquitin-carrier protein Ubc4/5]-L-cysteine + [acceptor protein]-N6-ubiquitinyl-L-lysine (ubiquitination activity is seen with both family-4/5 UBC enzymes and both family-13 UBC enzymes) [Wiborg 2008]; isoform RMA2 exhibits a high degree of E3 activity with E2 enzyme UBC8 and a moderate level with E2 enzyme UBC10 and no activity wih E2 enzymes UBC5 and UBC13 [Son 2009]; S-ubiquitinyl-[Ubc8]-L-cysteine + [acceptor protein]-L-lysine -> [Ubc8]-L-cysteine + N6-ubiquitinyl-[acceptor protein]-L-lysine (product: the RING domain of Sis3 is sufficient for E3 ligase activity) [Huang 2013]; S-ubiquitinyl-[E2 ubiquitin-conjugating enzyme]-L-cysteine + [ABI5]-L-lysine -> [E2 ubiquitin-conjugating enzyme]-L-cysteine + N6-ubiquitinyl-[ABI5]-L-lysine (ABI5 i.e. abscisic acid-responsive transcription factor) [Liu 2013]; S-ubiquitinyl-[UbcH5b]-L-cysteine + [NERF]-L-lysine -> [UbcH5b]-L-cysteine + N6-ubiquitinyl-[NERF]-L-lysine (product: autoubiquitylation reaction) [Gao 2015]; S-ubiquitinyl-[UbcH5b]-L-cysteine + [DAF]-L-lysine -> [UbcH5b]-L-cysteine + N6-ubiquitinyl-[DAF]-L-lysine (product: autoubiquitylation reaction) [Peng 2013]; S-(ubiquitin)n-[UbcH5]-L-cysteine + [STRF1]-L-lysine -> [UbcH5]-L-cysteine + N6-(ubiquitin)n-[STRF1]-L-lysine (product: autoubiquitylation reaction leading to polyubiquitylated protein) [Tian 2015]; S-ubiquitinyl-[E2 ubiquitin-conjugating enzyme]-L-cysteine + [ACS4]-L-lysine -> [E2 ubiquitin-conjugating enzyme]-L-cysteine + N6-ubiquitinyl-[ACS4]-L-lysine (ACS4 i.e. aminocyclopropane-1-carboxylic acid synthase 4) [Prasad 2010]
Substrates and products in Arabidopsis thaliana: S-ubiquitinyl-[E2 ubiquitin-conjugating enzyme]-L-cysteine + [ACS7]-L-lysine -> [E2 ubiquitin-conjugating enzyme]-L-cysteine + N6-ubiquitinyl-[ACS7]-L-lysine (ACS4 i.e. aminocyclopropane-1-carboxylic acid synthase 7) [Prasad 2010]; S-ubiquitinyl-[UbcH5c]-L-cysteine + [ERF53]-L-lysine -> [UbcH5c]-L-cysteine + N6-ubiquitinyl-[ERF53]-L-lysine (ERF53 i.e. ethylene response factor 53; product: RING E3 ligase RGLG2 mediates ERF53 ubiquitination for proteasomal degradation) [Cheng 2012]; S-ubiquitinyl-[E2 ubiquitin-conjugating enzyme]-L-cysteine + [acceptor protein]-L-lysine -> [E2 ubiquitin-conjugating enzyme]-L-cysteine + N6-ubiquitinyl-[acceptor protein]-L-lysine [Xu 2014]; [E2 ubiquitin-conjugating enzyme]-S-ubiquitinyl-L-cysteine + [MLO12-Myc]-L-lysine -> [E2 ubiquitin-conjugating enzyme]-L-cysteine + [acceptor MLO12-Myc]-N6-ubiquitinyl-L-lysine [Park 2018]
Function in Arabidopsis thaliana: physiological function (transient expression of isoform PUB17 in Cf-9 tobacco silenced for ubiquitin ligase ACRE276 restores hypersensitive response, while mutant PUB17 lacking E3 ligase activity fails to do so. PUB17 ligase activity is crucial for defense signaling. PUB17 knockout plants are compromised in RPM1- and RPS4-mediated resistance against Pseudomonas syringae pv tomato containing avirulence genes AvrB and AvrRPS4, respectively) [Yang 2006]; physiological function (mutant sugar-insensitive3, i.e. Sis3 is resistant to the inhibitory effects of high concentrations of exogenous glucose and sucrose on early seedling development. In contrast to wild-type plants, sis3 mutants develop green, expanded cotyledons and true leaves when sown on medium containing high concentrations (e.g. 270 mM) of sucrose. Mutant Sis3 exhibits wild-type responses to the inhibitory effects of abscisic acid and paclobutrazol, a gibberellic acid biosynthesis inhibitor, on seed germination) [Huang 2013]; physiological function (RING-type E3 ligase KEG interacts directly with abscisic acid-responsive transcription factor ABI5 via its conserved C3 region. Interactions between KEG and ABI5 are observed in the cytoplasm and trans-Golgi network only when the RING domain of KEG is inactivated or when ABI5 is stabilized via mutations. Deletion of the C-terminal region of ABI5 or substituting lysine 344 for alanine prohibits protein turnover) [Liu 2013]; physiological function (isoform NERF is the cis-natural antisense transcript gene of NFYA5. NERF can produce siRNAs from their overlapping region and affect NFYA5 transcripts by functioning together with miR169. The NERF protein functions as an E3 ligase for ubiquitination. Overexpression of NERF or overlapping region cDNA leads to siRNA-NERF accumulation, miR169 repression, and NFYA5 transcript enhancement. Knockdown of NERF transcripts by an artificial miRNA enhances miR169 abundance and reduces NFYA5 transcripts) [Gao 2015]; physiological function (suppression of expression of DAF, i.e. DEFECTIVE IN ANTHER DEHISCENCE1 (DAD1)-activating factor, causes non-dehiscence of the anthers, alters pollen development and causes sterility in 35S:DAF RNAi/antisense Arabidopsis plants. Ectopic expression of the dominant-negative C132S or H137Y mutations causes similar indehiscence of anthers and reduction in DAD1 expression in transgenic Arabidopsis thaliana) [Peng 2013]; physiological function (loss-of-function mutant seedlings exhibit accelerated endocytosis in roots, and have altered expression of several genes involved in the membrane trafficking system. Protein trafficking inhibitor, brefeldin A, treatment leads to brefeldin A bodies in the mutant. The mutant also shows increased tolerance to salt, ionic and osmotic stresses, reduced accumulation of reactive oxygen species during salt stress, and increased expression of AtRbohD, which encodes a nicotinamide adenine dinucleotide phosphate oxidase involved in H2O2 production) [Tian 2015]
Function in Arabidopsis thaliana: physiological function (RING E3 Ligase Xbat32 mutants produce significantly more ethylene than wildtype plants and inhibition of ethylene biosynthesis or perception significantly increases Xbat32 lateral root production. Xbat32 interacts with the ethylene biosynthesis enzymes aminocyclopropane-1-carboxylic acid synthases ACS4 and ACS7 in yeast-two-hybrid assays and may negatively regulate ethylene biosynthesis by modulating the abundance of ACS proteins. Loss of Xbat32 may promote the stabilization of ACSs and lead to increased ethylene synthesis and suppression of lateral root formation. Auxin treatments only partially rescue the lateral root defect of Xbat32 mutants, but they completely restore wild-type levels of Xbat32 lateral root production when coupled with ethylene inhibition. Abscisic acid stimulates rather than inhibits mutant Xbat32 lateral root formation, and abscisic acid acts synergistically with auxin to promote mutant Xbat32 lateral root production) [Prasad 2010]; physiological function (C3H2C3-Type RING E3 ubiquitin ligase AIRP1-overexpressing transgenic plants (35S:AtAIRP1-sGFP) are hypersensitive to exogenous abscisic acid in terms of radicle emergence, cotyledon development, root elongation, and stomatal closure. Overexpressing transgenic plants accumulate higher amounts of hydrogen peroxide in response to exogenous abscisic acid than wild-type and mutant plants. AIRP1 overexpressors are markedly tolerant to severe drought stress, as opposed to mutant plants, which are highly susceptible. The levels of drought stress-related genes and basic leucine zipper transcription factor genes are up-regulated in overexpressing plants relative to wild-type and mutant plants in response to abscisic acid) [Ryu 2010]; physiological function (RING finger E3 ligase RHA2b expression is induced by abscisic acid and overexpression of RHA2b leads to abscisic acid-associated phenotypes such as abscisic acid hypersensitivity in seed germination and seedling growth, enhanced stomatal closure, reduced water loss, and, therefore, increased drought tolerance. T-DNA insertion mutant Rha2b-1 shows abscisic acid-insensitive phenotypes and reduced drought tolerance. A Rha2a Rha2b-1 double mutant generally enhances abscisic acid insensitivity of mutant Rha2b-1 in seed germination, seedling growth, and stomatal closure, suggesting that Rha2b and Rha2a act redundantly in regulating abscisic acid responses) [Li 2011]; physiological function (C3HC4-type RING E3 ubiquitin ligase AIRP2-overexpressing transgenic and loss-of-function mutant plants exhibit hypersensitive and hyposensitive phenotypes, respectively, to abscisic acid in terms of seed germination, root growth, and stomatal movement. Overexpressing transgenic plants are highly tolerant to severe drought stress, and loss-of-function mutant alleles are more susceptible to water stress than are wild-type plants. Higher levels of drought-induced hydrogen peroxide production are detected in overexpressing mutant as compared with loss-of-function mutant plants. Abscisic acid-inducible drought-related genes are up-regulated in overexpressing and down-regulated in loss-of-function progeny. The positive effects of AIRP2 on abscisic acid-induced stress genes are dependent on SNF1-related protein kinases) [Cho 2011]
Function in Arabidopsis thaliana: physiological function (RING E3 ligase RGLG2 negatively regulates the drought stress response by mediating ERF53 transcriptional activity in Arabidopsis thaliana) [Cheng 2012]; physiological function (loss-of-function mutant line shows hyposensitivity to abscisic acid during its germination stage. AIRP3 is idetical to Loss of Gdu2, LOG2, which participates in an amino acid export system. The knockout mutant and RNAi knockdown transgenic plants display impaired abscisic acid-mediated seed germination and stomata closure. Suppression of AIRP3 results in marked hypersensitive phenotypes toward high salinity and water deficit relative to wild-type plants) [Kim 2013]; physiological function (E3 RING ligase KEG acts as an important factor in plant hormone signaling and a positive regulator of jasmonate zim-domain JAZ12 stability. JAZ12 interacts directly with KEG. Abscisic acid treatment promotes JAZ12 degradation, and KEG knockdown leads to a decrease in JAZ12 protein levels) [Pauwels 2015]; malfunction (the atatl80 insertion mutant line exhibits an increased tolerance to cold stress) [Suh 2015]; physiological function (the enzyme is negatively correlated not only with phosphorus content and phosphorus utilization efficiency, but also with biomass and seed yield in Arabidopsis. Enzyme overexpression results in the delayed flowering time and decrease in seed yield in sufficient phosphate condition) [Suh 2015]; physiological function (the enzyme acts as a positive regulator of absisic acid-mediated drought avoidance and a negative regulator of salt tolerance in Arabidopsis. Enzyme overexpression plants are hypersensitive to salt and osmotic stresses during seed germination, and show drought avoidance) [Yang 2016]; malfunction (the idf1 mutants show increased tolerance to Fe deficiency, resulting from increased IRT1 protein levels) [Shin 2013]; physiological function (the enzyme regulates the degradation of iron-regulated transporter1 in Arabidopsis) [Shin 2013]; physiological function (the enzyme negatively regulates COP1 and SPA1 protein accumulation in darkness) [Xu 2014]; physiological function (the enzyme targets SDIR1-interacting protein1 for degradation to modulate the salt stress response and abscisic acid signaling) [Zhang 2015]; malfunction (enzyme-impaired mutants show reduced sensitivity to low ambient temperature in flowering) [Jang 2015]; physiological function (the enzyme regulates thermosensory flowering by triggering gigantea protein degradation) [Jang 2015]
Function in Arabidopsis thaliana: physiological function (tobacco leaf-produced EMR mediates mildew resistance locus O-12 degradation in a proteasome-dependent manner. EMR forms a complex with ubiquitin-conjugating enzyme UBC32. Mutation of EMR and RNAi increase the tolerance of plants to endoplasmic reticulum stress. EMR RNAi in a brassinosteroid signaling mutant protein background, leads to partial recovery of the brassinosteroid insensitive phenotypes as compared with the original mutant plants and increased ER stress tolerance) [Park 2018]; physiological function (RING E3 ligase PIR2 interacts with protein phosphatase PP2CA. A PIR2 knockout mutant does not display altered response to abscisic acid, the PIR1-1/PIR2 double mutant becomes more insensitive to abscisic acid than the wild-type or PIR1-1 and PIR2 single mutants) [Baek 2019]; physiological function (splicing isoform PIR1.2 exhibits E3 ligase activity and determines protein phosphatase PP2CA's stability in the presence of abscisic acid. The PIR1 knockout mutant displays an abscisic acid-hyposensitive phenotype. A PIR1-1/PIR2 double mutant becomes more insensitive to abscisic acid than the wild-type or PIR1-1 and PIR2 single mutants) [Baek 2019]; physiological function (enzyme belongs to a family of E3 ligases with a RING-H2 domain related in sequence to the ATL and BTL RING-H2 domains. This family, named CTL, carries a motif YEELL that expands 21 amino acids next to the RING-H2 domain. E3 ubiquitin ligase BIG BROTHER is a plant CTL that regulates organ size) [Jimenez-Lopez 2018]
Expression in Arabidopsis thaliana: up-regulated (expression is induced by drought stress) [Gao 2015]; up-regulated (expression is significantly induced by abscisic acid and drought stress) [Ryu 2010]; up-regulated (Rha2b expression is induced by abscisic acid and drought stress) [Li 2011]; up-regulated (expression is markedly induced by abscisic acid and dehydration stress) [Cho 2011]; up-regulated (transcript levels of AIRP3 are up-regulated by drought, high salinity, and abscisic acid) [Kim 2013]; up-regulated (the enzyme is upregulated by 10 days low phosphate (0-02 mM KH2PO4) conditions) [Suh 2015]; up-regulated (the transcription level can be induced by absisic acid (0.1 mM), heat (37°C), osmotic (300 mM mannitol) and oxidative stresses (20 mM H2O2)) [Yang 2016]; up-regulated (EMR is significantly upregulated under endoplasmic reticulum stress conditions) [Park 2018]
Localisation in Arabidopsis thaliana: endoplasmic reticulum [Son 2009]; endosome [Tian 2015]; plasma membrane [Tian 2015, Cheng 2012, Suh 2015, Shin 2013]; cytosol [Ryu 2010, Cho 2011, Park 2018]; nucleus (enzyme moves from the plasma membrane to the nucleus under salt stress) [Cheng 2012]; cytoplasm [Yang 2016]; nucleus [Xu 2014]; endoplasmic reticulum membrane [Zhang 2015]
Source tissue in Arabidopsis thaliana: flower (moderate expresion) [Son 2009]; leaf (low expression) [Son 2009]; leaf (moderate expression) [Son 2009]; root (highest expression) [Son 2009]; root (very weak expression) [Son 2009]; stem (highest expression) [Son 2009]; stem (moderate expression) [Son 2009]; flower [Gao 2015]; leaf [Gao 2015, Shin 2013]; expression in all developmental stages [Gao 2015]; root [Gao 2015]; stem [Gao 2015, Shin 2013]; seed [Li 2011]; seedling [Suh 2015, Xu 2014]; root (strongest expression) [Shin 2013]; silique (weakest expression) [Shin 2013]; leaf (presence of splicing isoform Pir1.2) [Baek 2019]
Variants in Arabidopsis thaliana: W266H (mutation results in loss of activity with family 13 Ubc enzymes) [Wiborg 2008]; C36S (mutation in conserved residue of RING motif. Ser substitution strongly diminishes the ubiquitin ligase activity) [Son 2009]; C59S (mutation of conserved residue of RING motif. Ser substitution strongly diminishes the ubiquitin ligase activity) [Son 2009]; C63S (mutation of conserved residue of RING motif. Ser substitution strongly diminishes the ubiquitin ligase activity) [Son 2009]; C367S (mutation within RING finger domain, mutant protein does not display significant ubiquitin ligase activity) [Gao 2015]; H348Y (mutation within RING finger domain, mutant protein does not display significant ubiquitin ligase activity) [Gao 2015]; C132S (mutation in the RING domain, loss of E3 ubiquitin ligase activity) [Peng 2013]; H137Y (mutation in the RING domain, loss of E3 ubiquitin ligase activity) [Peng 2013]
Subunits in Arabidopsis thaliana: protein PRL1, for Pleiotropic Regulatory Locus 1, a DWD protein containig a DDB1 binding WD40 motif may act as part of a CUL4-based E3 ligase. PRL1 directly interacts with adaptor protein DDB1, and prl1 and cul4cs mutants exhibit similar phenotypes, including altered responses to a variety of stimuli. Protein AKIN10, Arabidopsis SNF1 Kinase Homolog 10, is degraded more slowly in cell extracts of prl1 and cul4cs than in cell extracts of the wild type [Lee 2008]; proteins containing DWD motifs, for DDB1 binding WD40, function as substrate receptors for CUL4-based E3 ligases in plants. DDB1 functions as adaptor protein that links ligase CUL4 to substrate receptors 11 Arabidopsis DWD proteins directly interact with DDB1 and may serve as substrate receptors for the DDB1CUL4 machinery [Lee 2008]; x * 22200, calculated [Son 2009]; x * 27000, calculated [Son 2009]; x * 40686, calculated [Huang 2013]; Sis3 sequence is predicted to have a RING domain located between amino acids 235 and 275 [Huang 2013]; x * 34290, calculated [Tian 2015]; AIRP3 harbors a single C3HC4-type RING motif in its C-terminal region, a putative myristoylation site in the N-terminal region, and a domain associated with RING2 domain in the central region [Kim 2013]; x * 55000, SDS-PAGE [Ramadan 2015]
Molecular weight in Arabidopsis thaliana: 22200 Da (x * 22200, calculated) [Son 2009]; 27000 Da (x * 27000, calculated) [Son 2009]; 40686 Da (x * 40686, calculated) [Huang 2013]; 34290 Da (x * 34290, calculated) [Tian 2015]; 55000 Da (x * 55000, SDS-PAGE) [Ramadan 2015]
pI in Arabidopsis thaliana: 6.3 (calculated) [Huang 2013]
Cloning in Arabidopsis thaliana: expression in Eschericia coli [Yang 2006]; expression in Escherichia coli [Huang 2013, Gao 2015, Tian 2015, Kim 2013, Park 2018]; expressed in a wheat germ cell-free system [Ramadan 2015]; expressed in Escherichia coli Rosetta cells [Yang 2016]; expressed in yeast or Xenopus laevis oocytes [Shin 2013]
Purification in Arabidopsis thaliana: glutathione Sepharose bead chromatography [Yang 2016]
Names used in Arabidopsis thaliana: PLANT U-BOX17 [Yang 2006]; PUB17 [Yang 2006]; U-box domain-containing protein 17 [Yang 2006]; PUB54 [Wiborg 2008]; CUL4 [Lee 2008]; cullin-4 [Lee 2008]; RMA1 [Son 2009]; RMA2 [Son 2009]; RMA3 [Son 2009]; Sis3 [Huang 2013]; KEEP ON GOING [Liu 2013]; KEG [Liu 2013, Pauwels 2015]; At1g54150 [Gao 2015]; NERF [Gao 2015]; NFYA5 enhancing RING FINGER [Gao 2015]; DAF [Peng 2013]; DEFECTIVE IN ANTHER DEHISCENCE1 (DAD1)-activating factor [Peng 2013]; RING-H2 finger protein ATL63 [Tian 2015]; salt tolerance RING finger 1 [Tian 2015]; Strf1 [Tian 2015]; Xbat32 [Prasad 2010]; AIRP1 [Ryu 2010]; Arabidopsis ABA-insensitive RING protein 1 [Ryu 2010]; At4g23450 [Ryu 2010]; RHA2b [Li 2011]; AIRP2 [Cho 2011]; Arabidopsis ABA-insensitive RING protein 2 [Cho 2011]; RGLG2 [Cheng 2012]; ABA-insensitive RING protein3 [Kim 2013]; AIRP3 [Kim 2013]; LOG2 [Kim 2013]; ATL80 [Suh 2015]; RING E3 ubiquitin ligase [Suh 2015, Shin 2013]; At1g74410 (isoform) [Ramadan 2015]; At2g15580 (isoform) [Ramadan 2015]; ATL2 (isoform) [Ramadan 2015]; HUB1 (isoform) [Ramadan 2015]; RING E3 [Ramadan 2015]; RING-type E3 ubiquitin ligase [Ramadan 2015]; abscisic acid-insensitive RING protein 4 [Yang 2016]; AIRP4 [Yang 2016]; C3HC4-RING finger E3 ubiquitin ligase [Yang 2016]; IDF1 [Shin 2013]; IRT1 degradation factor1 [Shin 2013]; RING-type E3 ligase [Shin 2013]; COP1 SUPPRESSOR1 (constitutive photomorphogenic1 suppressor1) [Xu 2014]; CSU1 [Xu 2014]; RING-finger E3 ubiquitin ligase [Xu 2014]; RING finger ubiquitin E3 ligase [Zhang 2015]; SDIR1 [Zhang 2015]; SDIR1 (salt- and drought-induced really interesting new gene finger1) [Zhang 2015]; Cop1 (CONSTITUTIVE PHOTOMORPHOGENIC1) [Jang 2015]; E3 ubiquitin ligase [Jang 2015]; RING-finger E3 ligase [Jang 2015]; At4g26400 [Park 2018]; EMR [Park 2018]; ERAD-mediating RING finger protein [Park 2018]; PIR1 [Baek 2019]; PIR2 [Baek 2019]; PP2CA interacting RING finger protein 1 [Baek 2019]; PP2CA interacting RING finger protein 2 [Baek 2019]; BIG BROTHER [Jimenez-Lopez 2018]

Protein in Oryza sativa: Os10g0445400 (Q337S3) [Lim 2013]; HIR1 (Q01I44) [Lim 2014]; studied in [Park 2015, Liu 2014, Chapagain 2018]; cultivar Nipponbare [Liu 2016]
Natural substrates and products in Oryza sativa: S-ubiquitinyl-[E2 ubiquitin-conjugating enzyme]-L-cysteine + [acceptor protein]-L-lysine -> [E2 ubiquitin-conjugating enzyme]-L-cysteine + N6-ubiquitinyl-[acceptor protein]-L-lysine [Liu 2014, Liu 2016]
Substrates and products in Oryza sativa: S-(ubiquitin)n-[E2 ubiquitin-conjugating enzyme]-L-cysteine + [POX1]-L-lysine -> [E2 ubiquitin-conjugating enzyme]-L-cysteine + N6-(ubiquitin)n-[POX1]-L-lysine (PIX1 i.e. peroxidase; product: contrary to substrates PGLU1, bHLH065 and GRP1, POX1 is polyubiquitylated) [Lim 2013]; S-ubiquitinyl-[E2 ubiquitin-conjugating enzyme]-L-cysteine + [bHLH065]-L-lysine -> [E2 ubiquitin-conjugating enzyme]-L-cysteine + N6-ubiquitinyl-[bHLH065]-L-lysine (bHLH065 i.e. ethylene-responsive protein) [Lim 2013]; S-ubiquitinyl-[E2 ubiquitin-conjugating enzyme]-L-cysteine + [GRP1]-L-lysine -> [E2 ubiquitin-conjugating enzyme]-L-cysteine + N6-ubiquitinyl-[GRP1]-L-lysine (GRP1 i.e. glycine-rich cell-wall structural protein) [Lim 2013]; S-ubiquitinyl-[E2 ubiquitin-conjugating enzyme]-L-cysteine + [HCI1]-L-lysine -> [E2 ubiquitin-conjugating enzyme]-L-cysteine + N6-ubiquitinyl-[HCI1]-L-lysine (product: autoubiquitylation reaction) [Lim 2013]; S-ubiquitinyl-[E2 ubiquitin-conjugating enzyme]-L-cysteine + [PGLU1]-L-lysine -> [E2 ubiquitin-conjugating enzyme]-L-cysteine + N6-ubiquitinyl-[PGLU1]-L-lysine (PGLU12 i.e periplasmic beta-glucosidase. Isoform HCI1 accepts yeast E1 activating enzyme, and Arabidopsis thaliana E2 conjugating enzymes UBC10 and UBC11) [Lim 2013]; S-ubiquitinyl-[E2 ubiquitin-conjugating enzyme]-L-cysteine + [TIP4.1]-L-lysine -> [E2 ubiquitin-conjugating enzyme]-L-cysteine + N6-ubiquitinyl-[TIP4.1]-L-lysine (TIP4 i.e. tonoplast intrinsic protein 4; product: HIR1 strongly degrads the protein level of TIP4.1 via the ubiquitin 26S proteasome system) [Lim 2014]; S-(ubiquitin)n-[Ubc10]-L-cysteine + [maltose-binding protein]-L-lysine -> [Ubc10]-L-cysteine + N6-(ubiquitin)-[maltose-binding protein]-L-lysine (product: polyubiquitylation of maltose-binding protein) [Park 2015]; S-(ubiquitin)n-[Ubc10]-L-cysteine + [RbcL1]-L-lysine -> [Ubc10]-L-cysteine + N6-(ubiquitin)-[RbcL1]-L-lysine (product: RbcL1 i.e. a Rubisco subunit) [Park 2015]; S-(ubiquitin)n-[Ubc10]-L-cysteine + [RbcS1]-L-lysine -> [Ubc10]-L-cysteine + N6-(ubiquitin)-[RbcS1]-L-lysine (product: RbcS1 i.e. a Rubisco subunit) [Park 2015]; S-ubiquitinyl-[Ubc10]-L-cysteine + [GIRP1]-L-lysine -> [Ubc10]-L-cysteine + N6-ubiquitinyl-[GIRP1]-L-lysine (product: autoubiquitylation reaction) [Park 2015]; [E2 ubiquitin-conjugating enzyme UBC10]-S-ubiquitinyl-L-cysteine + [SIRP2]-L-lysine -> [E2 ubiquitin-conjugating enzyme UBC10]-L-cysteine + [SIRP2]-N6-ubiquitinyl-L-lysine [Chapagain 2018]
Substrates and products in Oryza sativa: [E2 ubiquitin-conjugating enzyme UBC10]-S-ubiquitinyl-L-cysteine + [TKL1]-L-lysine -> [E2 ubiquitin-conjugating enzyme UBC10]-L-cysteine + [TKL1]-N6-ubiquitinyl-L-lysine [Chapagain 2018]
Function in Oryza sativa: physiological function (heterogeneous overexpression of OsHCI1 in Arabidopsis highly increases survival rate through acquired thermotolerance) [Lim 2013]; physiological function (heterogeneous overexpression of HIR1 in Arabidopsis thaliana leads to As- and Cd-insensitive phenotypes and results in decreased As and Cd accumulation in the shoots and roots) [Lim 2014]; physiological function (the enzyme plays a role in rice antiviral defense at early stages of rice dwarf virus infection) [Liu 2014]; physiological function (the enzyme enhances heat tolerance by promoting H2O2-induced stomatal closure) [Liu 2016]; physiological function (heterogeneous overexpression of SIRP2 results in conferring tolerance against salinity and osmotic stress) [Chapagain 2018]
Expression in Oryza sativa: up-regulated (expression is highly induced by heat and cold) [Lim 2013]; up-regulated (expression is up-regulated by gamma rays irradiation) [Park 2015]; up-regulated (the enzyme expression is induced strongly (22fold) by 0.1 mM abscisic acid after 12 h. The enzyme is slightly induced (2-4fold) by heat (45°C), cold (4°C), NaCl (250 mM), PEG (20% (w/v)), and H2O2 (100 mM) treatments) [Liu 2016]; up-regulated (expression is induced by salt, drought, heat, and abscisic acid exposure) [Chapagain 2018]
Localisation in Oryza sativa: Golgi apparatus (mainly associated with the Golgi apparatus and moves rapidly and extensively along the cytoskeleton) [Lim 2013]; nucleus (OsHCI1 may accumulate in the nucleus under high temperatures) [Lim 2013]; nucleus [Lim 2014, Liu 2016, Chapagain 2018]; plasma membrane [Lim 2014]; chloroplast (cytosol of chloroplast) [Park 2015]; cytosol [Park 2015]; cytoplasm [Liu 2016]
Source tissue in Oryza sativa: panicle [Liu 2014, Liu 2016]; root [Liu 2014, Liu 2016]; seedling [Liu 2014, Liu 2016]; leaf blade (highest expression) [Liu 2016]; leaf sheath [Liu 2016]; shoot [Liu 2016]; stem [Liu 2016]
Variants in Oryza sativa: C172A (mutation in the RING domain, mutant does not show autoubiquitylation) [Lim 2013]; C196A (amino acid substitution of the RING domain, complete loss of E3 ligase activity) [Park 2015]; C149A (mutation in RING domain, inactive) [Chapagain 2018]
Subunits in Oryza sativa: x * 28800, calculated [Lim 2013]
Molecular weight in Oryza sativa: 28800 Da (x * 28800, calculated) [Lim 2013]
Cloning in Oryza sativa: expressed in Nicotiana benthamiana and Escherichia coli Rosetta (DE3) cells [Liu 2016]
Names used in Oryza sativa: HCI1 [Lim 2013]; Os10g30850 (locus name) [Lim 2013]; HIR1 [Lim 2014]; gamma rays-induced RING finger protein1 [Park 2015]; GIRP1 [Park 2015]; H2-10 [Liu 2014]; RFPH2-10 [Liu 2014]; RING-H2 finger E3 ubiquitin ligase [Liu 2014]; HTAS (heat tolerance at seedling stage) [Liu 2016]; RING finger ubiquitin E3 ligase [Liu 2016]; SIRP2 [Chapagain 2018]

References:
[Yang 2006] Yang, C.W.; Gonzalez-Lamothe, R.; Ewan, R.A.; Rowland, O.; Yoshioka, H.; Shenton, M.; Ye, H.; ODonnell, E.; Jones, J.D.; Sadanandom, A. The E3 ubiquitin ligase activity of Arabidopsis PLANT U-BOX17 and its functional tobacco homolog ACRE276 are required for cell death and defense (2006), Plant Cell, 18, 1084-1098.
[Wiborg 2008] Wiborg, J.; OShea, C.; Skriver, K. Biochemical function of typical and variant Arabidopsis thaliana U-box E3 ubiquitin-protein ligases (2008), Biochem. J., 413, 447-457.
[Lee 2008] Lee, J.H.; Terzaghi, W.; Gusmaroli, G.; Charron, J.B.; Yoon, H.J.; Chen, H.; He, Y.J.; Xiong, Y.; Deng, X.W. Characterization of Arabidopsis and rice DWD proteins and their roles as substrate receptors for CUL4-RING E3 ubiquitin ligases (2008), Plant Cell, 20, 152-167.
[Son 2009] Son, O.; Cho, S.K.; Kim, E.Y.; Kim, W.T. Characterization of three Arabidopsis homologs of human RING membrane anchor E3 ubiquitin ligase (2009), Plant Cell Rep., 28, 561-569.
[Huang 2013] Huang, F.; Xiao, H.; Sun, B.L.; Yang, R.G. Characterization of TRIM62 as a RING finger E3 ubiquitin ligase and its subcellular localization (2013), Biochem. Biophys. Res. Commun., 432, 208-213.
[Liu 2013] Liu, H.; Stone, S.L. Cytoplasmic degradation of the Arabidopsis transcription factor abscisic acid insensitive 5 is mediated by the RING-type E3 ligase KEEP ON GOING (2013), J. Biol. Chem., 288, 20267-20279.
[Lim 2013] Lim, S.D.; Cho, H.Y.; Park, Y.C.; Ham, D.J.; Lee, J.K.; Jang, C.S. The rice RING finger E3 ligase, OsHCI1, drives nuclear export of multiple substrate proteins and its heterogeneous overexpression enhances acquired thermotolerance (2013), J. Exp. Bot., 64, 2899-2914.
[Gao 2015] Gao, W.; Liu, W.; Zhao, M.; Li, W.X. NERF encodes a RING E3 ligase important for drought resistance and enhances the expression of its antisense gene NFYA5 in Arabidopsis (2015), Nucleic Acids Res., 43, 607-617.
[Peng 2013] Peng, Y.J.; Shih, C.F.; Yang, J.Y.; Tan, C.M.; Hsu, W.H.; Huang, Y.P.; Liao, P.C.; Yang, C.H. A RING-type E3 ligase controls anther dehiscence by activating the jasmonate biosynthetic pathway gene DEFECTIVE IN ANTHER DEHISCENCE1 in Arabidopsis (2013), Plant J., 74, 310-327.
[Tian 2015] Tian, M.; Lou, L.; Liu, L.; Yu, F.; Zhao, Q.; Zhang, H.; Wu, Y.; Tang, S.; Xia, R.; Zhu, B.; Serino, G.; Xie, Q. The RING finger E3 ligase STRF1 is involved in membrane trafficking and modulates salt-stress response in Arabidopsis thaliana (2015), Plant J., 82, 81-92.
[Lim 2014] Lim, S.D.; Hwang, J.G.; Han, A.R.; Park, Y.C.; Lee, C.; Ok, Y.S.; Jang, C.S. Positive regulation of rice RING E3 ligase OsHIR1 in arsenic and cadmium uptakes (2014), Plant Mol. Biol., 85, 365-379.
[Prasad 2010] Prasad, M.E.; Schofield, A.; Lyzenga, W.; Liu, H.; Stone, S.L. Arabidopsis RING E3 ligase XBAT32 regulates lateral root production through its role in ethylene biosynthesis (2010), Plant Physiol., 153, 1587-1596.
[Ryu 2010] Ryu, M.Y.; Cho, S.K.; Kim, W.T. The Arabidopsis C3H2C3-type RING E3 ubiquitin ligase AtAIRP1 is a positive regulator of an abscisic acid-dependent response to drought stress (2010), Plant Physiol., 154, 1983-1997.
[Li 2011] Li, H.; Jiang, H.; Bu, Q.; Zhao, Q.; Sun, J.; Xie, Q.; Li, C. The Arabidopsis RING finger E3 ligase RHA2b acts additively with RHA2a in regulating abscisic acid signaling and drought response (2011), Plant Physiol., 156, 550-563.
[Cho 2011] Cho, S.K.; Ryu, M.Y.; Seo, D.H.; Kang, B.G.; Kim, W.T. The Arabidopsis RING E3 ubiquitin ligase AtAIRP2 plays combinatory roles with AtAIRP1 in abscisic acid-mediated drought stress responses (2011), Plant Physiol., 157, 2240-2257.
[Cheng 2012] Cheng, M.C.; Hsieh, E.J.; Chen, J.H.; Chen, H.Y.; Lin, T.P. Arabidopsis RGLG2, functioning as a RING E3 ligase, interacts with AtERF53 and negatively regulates the plant drought stress response (2012), Plant Physiol., 158, 363-375.
[Kim 2013] Kim, J.H.; Kim, W.T. The Arabidopsis RING E3 ubiquitin ligase AtAIRP3/LOG2 participates in positive regulation of high-salt and drought stress responses (2013), Plant Physiol., 162, 1733-1749.
[Pauwels 2015] Pauwels, L.; Ritter, A.; Goossens, J.; Nagels Durand, A.; Liu, H.X.; Gu, Y.; Geerinck, J.; Boter, M.; Vanden Bossche, R.; De Clercq, R.; Van Leene, J.; Gevaert, K.; De Jaeger, G.; Solano, R.; Stone, S.L.; Innes, R.W.; Callis, J.; Goossens, A. The RING E3 ligase KEEP ON GOING modulates JAZ12 stability (2015), Plant Physiol., 169, 1405-1417.
[Park 2015] Park, Y.C.; Kim, J.J.; Kim, D.S.; Jang, C.S. Rice RING E3 ligase may negatively regulate gamma-ray response to mediate the degradation of photosynthesis-related proteins (2015), Planta, 241, 1119-1129.
[Suh 2015] Suh, J.Y.; Kim, W.T. Arabidopsis RING E3 ubiquitin ligase AtATL80 is negatively involved inphosphate mobilization and cold stress response in sufficient phosphate growth conditions (2015), Biochem. Biophys. Res. Commun., 463, 793-799.
[Ramadan 2015] Ramadan, A.; Nemoto, K.; Seki, M.; Shinozaki, K.; Takeda, H.; Takahashi, H.; Sawasaki, T. Wheat germ-based protein libraries for the functional characterisation of the Arabidopsis E2 ubiquitin conjugating enzymes and the RING-type E3 ubiquitin ligase enzymes (2015), BMC Plant Biol., 15, 275.
[Yang 2016] Yang, L.; Liu, Q.; Liu, Z.; Yang, H.; Wang, J.; Li, X.; Yang, Y. Arabidopsis C3HC4-RING finger E3 ubiquitin ligase AtAIRP4 positively regulates stress-responsive abscisic acid signaling (2016), J. Integr. Plant Biol., 58, 67-80.
[Liu 2014] Liu, L.; Jin, L.; Huang, X.; Geng, Y.; Li, F.; Qin, Q.; Wang, R.; Ji, S.; Zhao, S.; Xie, Q.; Wei, C.; Xie, C.; Ding, B.; Li, Y. OsRFPH2-10, a RING-H2 finger E3 ubiquitin ligase, is involved in rice antiviral defense in the early stages of rice dwarf virus infection (2014), Mol. Plant, 7, 1057-1060.
[Shin 2013] Shin, L.J.; Lo, J.C.; Chen, G.H.; Callis, J.; Fu, H.; Yeh, K.C. IRT1 degradation factor1, a RING E3 ubiquitin ligase, regulates the degradation of iron-regulated transporter1 in Arabidopsis (2013), Plant Cell, 25, 3039-3051.
[Xu 2014] Xu, D.; Lin, F.; Jiang, Y.; Huang, X.; Li, J.; Ling, J.; Hettiarachchi, C.; Tellgren-Roth, C.; Holm, M.; Deng, X.W. The RING-finger E3 ubiquitin ligase COP1 SUPPRESSOR1 negatively regulates COP1 abundance in maintaining COP1 homeostasis in dark-grown Arabidopsis S´seedlings (2014), Plant Cell, 26, 1981-1991.
[Zhang 2015] Zhang, H.; Cui, F.; Wu, Y.; Lou, L.; Liu, L.; Tian, M.; Ning, Y.; Shu, K.; Tang, S.; Xie, Q. The RING finger ubiquitin E3 ligase SDIR1 targets SDIR1-INTERACTING PROTEIN1 for degradation to modulate the salt stress response and ABA signaling in Arabidopsis (2015), Plant Cell, 27, 214-227.
[Liu 2016] Liu, J.; Zhang, C.; Wei, C.; Liu, X.; Wang, M.; Yu, F.; Xie, Q.; Tu, J. The RING finger ubiquitin E3 ligase OsHTAS enhances heat tolerance by promoting H2O2-induced stomatal closure in rice (2016), Plant Physiol., 170, 429-443.
[Jang 2015] Jang, K.; Lee, H.G.; Jung, S.J.; Paek, N.C.; Seo, P.J. The E3 ubiquitin ligase COP1 regulates thermosensory flowering by triggering GI degradation in Arabidopsis (2015), Sci. Rep., 5, 12071.
[Park 2018] Park, J.H.; Kang, C.H.; Nawkar, G.M.; Lee, E.S.; Paeng, S.K.; Chae, H.B.; Chi, Y.H.; Kim, W.Y.; Yun, D.J.; Lee, S.Y. EMR, a cytosolic-abundant ring finger E3 ligase, mediates ER-associated protein degradation in Arabidopsis (2018), New Phytol., 220, 163-177 .
[Baek 2019] Baek, W.; Lim, C.; Luan, S.; Lee, S. The RING finger E3 ligases PIR1 and PIR2 mediate PP2CA degradation to enhance abscisic acid response in Arabidopsis (2019), Plant J., 100, 473-486 .
[Chapagain 2018] Chapagain, S.; Park, Y.; Kim, J.; Jang, C. Oryza sativa salt-induced RING E3 ligase 2 (OsSIRP2) acts as a positive regulator of transketolase in plant response to salinity and osmotic stress (2018), Planta, 247, 925-939 .
[Jimenez-Lopez 2018] Jimenez-Lopez, D.; Aguilar-Henonin, L.; Gonzalez-Prieto, J.M.; Aguilar-Hernandez, V.; Guzman, P. CTLs, a new class of RING-H2 ubiquitin ligases uncovered by YEELL, a motif close to the RING domain that is present across eukaryotes (2018), PLoS ONE, 13, e0190969 .